Organism: Homo sapiens

Regulation collected from pathway and interaction resources:
[this gene product] ([this gene product]) inhibits [this gene product] [HINT, HPRD, HPRD-phos, PhosphoSite, SIGNOR, dbPTM, iPTMnet, phosphoELM; PMID 10945988, 11062054, 12640464, 12721299, 16757566, 19920073, 16810323, 18691976, 11964154, 18237277, 18458086, 18604201]
MTOR (Serine/threonine-protein kinase mTOR) acts on [this gene product] [PhosphoSite, REACH, Sparser; PMID 10945988, 11085936, 11964154, 18037521, 26893192]
PDPK1 (3-phosphoinositide-dependent protein kinase 1) activates [this gene product] [HPRD, HPRD-phos, PhosphoPoint, PhosphoSite, REACH, SIGNOR, Wang, dbPTM, iPTMnet, phosphoELM; PMID 10945988, 11062054, 12640464, 11964154, 17434141]
GSK3B (Glycogen synthase kinase-3 beta) activates [this gene product] [HPRD, PhosphoSite, REACH, SIGNOR, Sparser, iPTMnet; PMID 34143863, 18604201, 20350291]
PDK1 ([Pyruvate dehydrogenase (acetyl-transferring)] kinase isozyme 1, mitochondrial) acts on [this gene product] [HPRD, PhosphoSite, RLIMS-P, phosphoELM; PMID 11062054, 11964154, 12640464]
TRPV1 (Transient receptor potential cation channel subfamily V member 1) acts on [this gene product] [HPRD, REACH; PMID 11884385, 14523239, 26171233]
GRM5 (Metabotropic glutamate receptor 5) acts on [this gene product] [HPRD, REACH; PMID 15894802, 27546836]
DEPTOR+EEF1A1+MLST8+MTOR+PRR5+RICTOR complex activates [this gene product] [SIGNOR; PMID 21806543]
FYN (Tyrosine-protein kinase Fyn) activates [this gene product] [HPRD, Wang; PMID 8621384]
MAPKAP1 (Target of rapamycin complex 2 subunit MAPKAP1) activates [this gene product] [SIGNOR; PMID 21806543]
MYC (Myc proto-oncogene protein) inhibits [this gene product] [SPIKE; PMID 17093053]
PRKCA (Protein kinase C alpha type) acts on [this gene product] [HPRD, PhosphoSite, SPIKE, iPTMnet, phosphoELM; PMID 16810323]
SNCA (Alpha-synuclein) inhibits [this gene product] [HPRD, Wang; PMID 10407019]
SRC (Proto-oncogene tyrosine-protein kinase Src) activates [this gene product] [HPRD, Wang; PMID 11834516]
TRIM41 (E3 ubiquitin-protein ligase TRIM41) inhibits [this gene product] [SIGNOR; PMID 17893151]
Signalling regulators without a cited paper, each activates [this gene product]: ARF1 [Cui2007, Wang]; FLT4, IL2, IL2RA, IL2RB, IL2RG, JAK1, JAK3, LCK, LYN, PLAT, PLCG1, PLCG2, RAC1, RHOA, SYK, VEGFC, VEGFD [Wang]; GNB5 [KEGG]
Signalling regulators without a cited paper, each inhibits [this gene product]: CAPN1, CAPN2, PPP2CA [Wang]
Signalling regulators without a cited paper, each acts on [this gene product]: MAPK11, MAPK14 [HPRD, PhosphoSite, iPTMnet]
SP1 (Transcription factor Sp1) represses transcription of [this gene product] [ExTRI, IntAct, ReMap, TRRUST, DoRothEA confidence A; PMID 18249093, 24825907]
CREB1 (Cyclic AMP-responsive element-binding protein 1) induces transcription of [this gene product] [ExTRI, NTNU.Curated, ReMap, DoRothEA confidence D; PMID 17202284]
PAX5 (Paired box protein Pax-5) induces transcription of [this gene product] [ReMap, TRRUST, DoRothEA confidence B; PMID 9190940]
PPARG (Peroxisome proliferator-activated receptor gamma) induces transcription of [this gene product] [ExTRI, NTNU.Curated, ReMap, DoRothEA confidence D; PMID 18945988]
STAT1 (Signal transducer and activator of transcription 1-alpha/beta) represses transcription of [this gene product] [ExTRI, IntAct, PAZAR, ReMap, TRRUST, DoRothEA confidence A; PMID 24825907]
hsa-miR-146;hsa-miR-146a targets the mRNA of [this gene product] [miRTarBase, ncRDeathDB; PMID 23457043, 25308712]
hsa-miR-1-3p targets the mRNA of [this gene product] [miRTarBase; PMID 23226300]
hsa-miR-103-2*;hsa-miR-103a-2* targets the mRNA of [this gene product] [ncRDeathDB; PMID 22157681]
hsa-miR-103-as targets the mRNA of [this gene product] [ncRDeathDB; PMID 22157681]
hsa-miR-103a-3p targets the mRNA of [this gene product] [ncRDeathDB; PMID 22157681]
hsa-miR-107 targets the mRNA of [this gene product] [miRTarBase; PMID 22158047]
hsa-miR-146a-3p targets the mRNA of [this gene product] [ncRDeathDB; PMID 23457043]
hsa-miR-205-5p targets the mRNA of [this gene product] [miRecords; PMID 19244118]
hsa-miR-31 targets the mRNA of [this gene product] [miRTarBase; PMID 23364795]
Small molecules without a cited paper, each acts on [this gene product]: 216239, 9829523 [CancerDrugsDB]
Phosphorylation at Ser234 by [this gene product] [PhosphoSite, RLIMS-P; PMID 18237277]; PRKCA [PhosphoSite]
Phosphorylation at Ser316 by [this gene product] [HPRD, PhosphoSite, phosphoELM]; PRKCA [HPRD, PhosphoSite, phosphoELM]
Phosphorylation at Ser346 by GSK3B [HPRD, PhosphoSite, REACH, SIGNOR, Sparser; PMID 18604201, 20350291]
Phosphorylation at Ser350 by MAPK11 [HPRD, PhosphoSite]; MAPK14 [HPRD, PhosphoSite]
Phosphorylation at Ser368 by [this gene product] [HPRD, PhosphoSite]; PRKCA [HPRD, PhosphoSite]
Phosphorylation at Thr566 by PDPK1 [HPRD, KEA, PhosphoSite, REACH, SIGNOR, dbPTM, phosphoELM; PMID 10945988, 11062054, 12640464, 11964154, 17434141]; PDK1 [HPRD, KEA, PhosphoSite, phosphoELM; PMID 11062054, 11964154, 12640464]; MTOR [PhosphoSite]
Phosphorylation at Thr703 by [this gene product] [HPRD, KEA; PMID 11062054]
Phosphorylation at Thr710 by EEF1A1 [PhosphoSite, SIGNOR; PMID 21806543]; DEPTOR [PhosphoSite, SIGNOR; PMID 21806543]; RICTOR [PhosphoSite, SIGNOR; PMID 21806543]; PRR5 [PhosphoSite, SIGNOR; PMID 21806543]; MLST8 [PhosphoSite, SIGNOR; PMID 21806543]; MTOR [PhosphoSite, SIGNOR; PMID 21806543]
Phosphorylation at Ser729 by [this gene product] [BEL-Large-Corpus, HPRD, KEA, PhosphoSite, RLIMS-P, Reactome, SIGNOR, phosphoELM; PMID 16810323, 18691976, 10945988, 11062054, 11964154, 12640464, 15212693, 15886222, 19512879]; MTOR [PhosphoSite, REACH, Sparser; PMID 26893192]
Binding partners, no direction known: BRAF [HINT, HPRD, SPIKE; PMID 16810323, 21625473]; DSP [SPIKE; PMID 20936779]; HSP90AB1 [IntAct, Lit-BM-17; PMID 22939624, 20353823]; MAP4K4 [SPIKE; PMID 20936779]; YWHAZ [HINT, InnateDB, IntAct, LMPID, Lit-BM-17; PMID 12893243, 19662078, 8601312, 11950841]

Intercellular roles and location: intracellular, ion channel, plasma membrane, receptor, transporter
NetPath pathways: B cell receptor (BCR); Gastrin; Ghrelin; Leptin; Oncostatin-M (OSM); Prolactin; Tumor necrosis factor (TNF) alpha; Wnt

Target: PRKCE
Identifier: Q02156
Protein name: Protein kinase C epsilon type